Text mining of the figure suggests these Homo sapiens genes: RPE, TKT, CIT, CS, MAL, OGDH

Caption: Schematic presentation of the basic catabolic and anabolic processes of a typical heterotrophic prokaryotic cell: glycolytic pathway (GL), pentose-phosphate pathway (PPP) with its oxidative and non-oxidative arms, and tricarboxylic acid cycle (TCA). The specific reactions essential for gluconeogenesis (GN) (in addition to the reversible GL reactions) are catalyzed by PEP carboxykinase (PCK), PEP synthetase (PPS) and fructose-1,6-diphosphatase (FBPase). The anaplerotic reactions are not shown with the exception of the reaction leading from malate to pyruvate, catalyzed by the malic enzyme (ME) which may play an important role the intracellular metabolism of IBPs (see Figure ). The ATP production by oxidative phosphorylation (OXPHOS) via the electron transfer chain (ETC) is also indicated. Metabolites of GL: G6P, glucose-6P; F6P, fructose-6P; FBP, fructose-1,6 diphosphate; DHAP, dihydroxyacetone phosphate; GAP, glyceraldehyde-3P; PEP, phosphoenolpyruvate. Metabolites of the PPP: 6PGL, 6-phosphogluconolactone; 6PG, 6-phosphogluconate; Ru5P, ribulose-5P; X5P, xylulose-5P; R5P, ribose-5P; S7P, sedoheptulose-7P; E4P, erythrose-4P. Metabolites of the tricarboxylic acid cycle (TCA): OAA, oxaloacetate; CIT, citrate; ICIT, isocitrate; α-OXO, alpha-oxoglutarate; SUC, succinate, FUM, fumarate, MAL, malate. Enzymes of the GL: PGI, phosphoglucoisomerase; PFK, phosphofructokinase; FBA, fructobisphosphate aldolase; PK, pyruvatekinase. PDH, pyuvate dehydrogenase. LDH, lactate dehydrogenase. Enzymes of the PPP: G6PDH, glucose-6P dehydrogenase; 6PGLase, 6-phosphogluconolactonase; 6PGDH, 6-phosphogluconate dehydrogenase; RPE, Ru5P-epimerase; RPI, Ru5P-isomerase; TKT, transketolase; TAL, transaldolase. Enzymes of the TCA cycle: CS, citrate synthase; IDH, isocitrate dehydogenase; OGDH, oxoglutarate dehydrogenase; SDH, succinate dehydrogenase; FUMH, fumarate hydratase; MDH, malate dehydrogenase.
Paper: To Eat and to Be Eaten: Mutual Metabolic Adaptations of Immune Cells and Intracellular Bacterial Pathogens upon Infection. Wolfgang Eisenreich, et al. Front Cell Infect Microbiol. 2017;7:316. PMC5508010, Figure 2
Pathway figure: Schematic presentation of the basic catabolic and anabolic processes of a typical heterotrophic prokaryotic cell: glycolytic pathway (GL), pentose-phosphate pathway (PPP) with its oxidative and non-oxidative arms, and tricarboxylic acid cycle (TCA)
